2-O-(alpha-D-Mannosyl)-1-phosphatidyl-1D-myo-inositol
KEGG compound C21606
Also called: 2-O-alpha-D-Mannosyl-1-phosphatidyl-1D-myo-inositol

Properties
  Formula: C17H27O18PR2

Reactions
  GDP-mannose + 1-Phosphatidyl-D-myo-inositol <=> GDP + 2-O-(alpha-D-Mannosyl)-1-phosphatidyl-1D-myo-inositol (R11702, EC 2.4.1.345)
  GDP-mannose + 2-O-(alpha-D-Mannosyl)-1-phosphatidyl-1D-myo-inositol <=> GDP + 2,6-Di-O-alpha-D-mannosyl-1-phosphatidyl-1D-myo-inositol (R11703, EC 2.4.1.346)
  Acyl-CoA + 2-O-(alpha-D-Mannosyl)-1-phosphatidyl-1D-myo-inositol <=> CoA + 2-O-(6-O-Acyl-alpha-D-mannosyl)-1-phosphatidyl-1D-myo-inositol (R11782, EC 2.3.1.265)

Pathways
  Lipoarabinomannan (LAM) biosynthesis (map00571)
  Metabolic pathways (map01100)

Classification
  Lipids > GP  Glycerophospholipids > GP15 Glycerophosphoinositolglycans > GP1501 Diacylglycerophosphoinositolglycans

Comment
  Same as: G11291

Cross-references
  PubChem: 340125664
